Oxidative phosphorylation in Mus musculus (Mouse)

Class: Energy metabolism

Member: Cytochrome c oxidase subunit 4 isoform 1, mitochondrial, gene Cox4i1, UniProt P19783
  Location: Mitochondrion inner membrane; Single-pass membrane protein
  Function: Component of the cytochrome c oxidase, the last enzyme in the mitochondrial electron transport chain which drives oxidative phosphorylation. The respiratory chain contains 3 multisubunit complexes succinate dehydrogenase (complex II, CII), ubiquinol-cytochrome c oxidoreductase (cytochrome b-c1 complex, complex III, CIII) and cytochrome c oxidase (complex IV, CIV), that cooperate to transfer electrons derived from NADH and succinate to molecular oxygen, creating an electrochemical gradient over the inner membrane that drives transmembrane transport and the ATP synthase. Cytochrome c oxidase is the component of the respiratory chain that catalyzes the reduction of oxygen to water. Electrons originating from reduced cytochrome c in the intermembrane space (IMS) are transferred via the dinuclear copper A center (CU(A)) of subunit 2 and heme A of subunit 1 to the active site in subunit 1, a binuclear center (BNC) formed by heme A3 and copper B (CU(B)). The BNC reduces molecular oxygen to 2 water molecules using 4 electrons from cytochrome c in the IMS and 4 protons from the mitochondrial matrix.
  Evidence for the pathway: experimental (PMID:34616041, PMID:38575788)
Member: Cytochrome c oxidase subunit 4 isoform 2, mitochondrial, gene Cox4i2, UniProt Q91W29
  Location: Mitochondrion inner membrane; Single-pass membrane protein
  Function: Component of the cytochrome c oxidase, the last enzyme in the mitochondrial electron transport chain which drives oxidative phosphorylation. The respiratory chain contains 3 multisubunit complexes succinate dehydrogenase (complex II, CII), ubiquinol-cytochrome c oxidoreductase (cytochrome b-c1 complex, complex III, CIII) and cytochrome c oxidase (complex IV, CIV), that cooperate to transfer electrons derived from NADH and succinate to molecular oxygen, creating an electrochemical gradient over the inner membrane that drives transmembrane transport and the ATP synthase. Cytochrome c oxidase is the component of the respiratory chain that catalyzes the reduction of oxygen to water. Electrons originating from reduced cytochrome c in the intermembrane space (IMS) are transferred via the dinuclear copper A center (CU(A)) of subunit 2 and heme A of subunit 1 to the active site in subunit 1, a binuclear center (BNC) formed by heme A3 and copper B (CU(B)). The BNC reduces molecular oxygen to 2 water molecules using 4 electrons from cytochrome c in the IMS and 4 protons from the mitochondrial matrix.
  Evidence for the pathway: by similarity
Member: Cytochrome c oxidase subunit 5A, mitochondrial, gene Cox5a, UniProt P12787
  Location: Mitochondrion inner membrane; Peripheral membrane protein; Matrix side
  Function: Component of the cytochrome c oxidase, the last enzyme in the mitochondrial electron transport chain which drives oxidative phosphorylation. The respiratory chain contains 3 multisubunit complexes succinate dehydrogenase (complex II, CII), ubiquinol-cytochrome c oxidoreductase (cytochrome b-c1 complex, complex III, CIII) and cytochrome c oxidase (complex IV, CIV), that cooperate to transfer electrons derived from NADH and succinate to molecular oxygen, creating an electrochemical gradient over the inner membrane that drives transmembrane transport and the ATP synthase. Cytochrome c oxidase is the component of the respiratory chain that catalyzes the reduction of oxygen to water. Electrons originating from reduced cytochrome c in the intermembrane space (IMS) are transferred via the dinuclear copper A center (CU(A)) of subunit 2 and heme A of subunit 1 to the active site in subunit 1, a binuclear center (BNC) formed by heme A3 and copper B (CU(B)). The BNC reduces molecular oxygen to 2 water molecules using 4 electrons from cytochrome c in the IMS and 4 protons from the mitochondrial matrix.
  Evidence for the pathway: experimental (PMID:34616041, PMID:38575788)
Member: Cytochrome c oxidase subunit 5B, mitochondrial, gene Cox5b, UniProt P19536
  Location: Mitochondrion inner membrane; Peripheral membrane protein; Matrix side
  Function: Component of the cytochrome c oxidase, the last enzyme in the mitochondrial electron transport chain which drives oxidative phosphorylation. The respiratory chain contains 3 multisubunit complexes succinate dehydrogenase (complex II, CII), ubiquinol-cytochrome c oxidoreductase (cytochrome b-c1 complex, complex III, CIII) and cytochrome c oxidase (complex IV, CIV), that cooperate to transfer electrons derived from NADH and succinate to molecular oxygen, creating an electrochemical gradient over the inner membrane that drives transmembrane transport and the ATP synthase. Cytochrome c oxidase is the component of the respiratory chain that catalyzes the reduction of oxygen to water. Electrons originating from reduced cytochrome c in the intermembrane space (IMS) are transferred via the dinuclear copper A center (CU(A)) of subunit 2 and heme A of subunit 1 to the active site in subunit 1, a binuclear center (BNC) formed by heme A3 and copper B (CU(B)). The BNC reduces molecular oxygen to 2 water molecules using 4 electrons from cytochrome c in the IMS and 4 protons from the mitochondrial matrix.
  Evidence for the pathway: experimental (PMID:34616041, PMID:38575788)
Member: Cytochrome c oxidase subunit 6A1, mitochondrial, gene Cox6a1, UniProt P43024
  Location: Mitochondrion inner membrane; Single-pass membrane protein
  Function: Component of the cytochrome c oxidase, the last enzyme in the mitochondrial electron transport chain which drives oxidative phosphorylation. The respiratory chain contains 3 multisubunit complexes succinate dehydrogenase (complex II, CII), ubiquinol-cytochrome c oxidoreductase (cytochrome b-c1 complex, complex III, CIII) and cytochrome c oxidase (complex IV, CIV), that cooperate to transfer electrons derived from NADH and succinate to molecular oxygen, creating an electrochemical gradient over the inner membrane that drives transmembrane transport and the ATP synthase. Cytochrome c oxidase is the component of the respiratory chain that catalyzes the reduction of oxygen to water. Electrons originating from reduced cytochrome c in the intermembrane space (IMS) are transferred via the dinuclear copper A center (CU(A)) of subunit 2 and heme A of subunit 1 to the active site in subunit 1, a binuclear center (BNC) formed by heme A3 and copper B (CU(B)). The BNC reduces molecular oxygen to 2 water molecules unsing 4 electrons from cytochrome c in the IMS and 4 protons from the mitochondrial matrix.
  Evidence for the pathway: by similarity
Member: Cytochrome c oxidase subunit 6A2, mitochondrial, gene Cox6a2, UniProt P43023
  Location: Mitochondrion inner membrane; Single-pass membrane protein
  Function: Component of the cytochrome c oxidase, the last enzyme in the mitochondrial electron transport chain which drives oxidative phosphorylation (PubMed:31155743, PubMed:34616041, PubMed:38575788). The respiratory chain contains 3 multisubunit complexes succinate dehydrogenase (complex II, CII), ubiquinol-cytochrome c oxidoreductase (cytochrome b-c1 complex, complex III, CIII) and cytochrome c oxidase (complex IV, CIV), that cooperate to transfer electrons derived from NADH and succinate to molecular oxygen, creating an electrochemical gradient over the inner membrane that drives transmembrane transport and the ATP synthase (PubMed:31155743, PubMed:34616041, PubMed:38575788). Cytochrome c oxidase is the component of the respiratory chain that catalyzes the reduction of oxygen to water. Electrons originating from reduced cytochrome c in the intermembrane space (IMS) are transferred via the dinuclear copper A center (CU(A)) of subunit 2 and heme A of subunit 1 to the active site in subunit 1, a binuclear center (BNC) formed by heme A3 and copper B (CU(B)). The BNC reduces molecular oxygen to 2 water molecules unsing 4 electrons from cytochrome c in the IMS and 4 protons from the mitochondrial matrix. Plays a role in the assembly and stabilization of complex IV (PubMed:31155743).
  Evidence for the pathway: experimental (PMID:34616041, PMID:38575788)
Member: Cytochrome c oxidase subunit 6B1, gene Cox6b1, UniProt P56391
  Location: Mitochondrion inner membrane; Peripheral membrane protein; Intermembrane side
  Function: Component of the cytochrome c oxidase, the last enzyme in the mitochondrial electron transport chain which drives oxidative phosphorylation (PubMed:34616041, PubMed:38575788). The respiratory chain contains 3 multisubunit complexes succinate dehydrogenase (complex II, CII), ubiquinol-cytochrome c oxidoreductase (cytochrome b-c1 complex, complex III, CIII) and cytochrome c oxidase (complex IV, CIV), that cooperate to transfer electrons derived from NADH and succinate to molecular oxygen, creating an electrochemical gradient over the inner membrane that drives transmembrane transport and the ATP synthase (PubMed:34616041, PubMed:38575788). Cytochrome c oxidase is the component of the respiratory chain that catalyzes the reduction of oxygen to water (PubMed:34616041, PubMed:38575788). Electrons originating from reduced cytochrome c in the intermembrane space (IMS) are transferred via the dinuclear copper A center (CU(A)) of subunit 2 and heme A of subunit 1 to the active site in subunit 1, a binuclear center (BNC) formed by heme A3 and copper B (CU(B)) (PubMed:34616041, PubMed:38575788). The BNC reduces molecular oxygen to 2 water molecules using 4 electrons from cytochrome c in the IMS and 4 protons from the mitochondrial matrix (PubMed:34616041, PubMed:38575788).
  Evidence for the pathway: experimental (PMID:34616041, PMID:38575788)
Member: Cytochrome c oxidase subunit 6B2, gene Cox6b2, UniProt Q80ZN9
  Location: Mitochondrion inner membrane; Peripheral membrane protein; Intermembrane side
  Function: Component of the cytochrome c oxidase, the last enzyme in the mitochondrial electron transport chain which drives oxidative phosphorylation. The respiratory chain contains 3 multisubunit complexes succinate dehydrogenase (complex II, CII), ubiquinol-cytochrome c oxidoreductase (cytochrome b-c1 complex, complex III, CIII) and cytochrome c oxidase (complex IV, CIV), that cooperate to transfer electrons derived from NADH and succinate to molecular oxygen, creating an electrochemical gradient over the inner membrane that drives transmembrane transport and the ATP synthase. Cytochrome c oxidase is the component of the respiratory chain that catalyzes the reduction of oxygen to water. Electrons originating from reduced cytochrome c in the intermembrane space (IMS) are transferred via the dinuclear copper A center (CU(A)) of subunit 2 and heme A of subunit 1 to the active site in subunit 1, a binuclear center (BNC) formed by heme A3 and copper B (CU(B)). The BNC reduces molecular oxygen to 2 water molecules using 4 electrons from cytochrome c in the IMS and 4 protons from the mitochondrial matrix.
  Evidence for the pathway: by similarity
Member: Cytochrome c oxidase subunit 6C, gene Cox6c, UniProt Q9CPQ1
  Location: Mitochondrion inner membrane; Single-pass membrane protein
  Function: Component of the cytochrome c oxidase, the last enzyme in the mitochondrial electron transport chain which drives oxidative phosphorylation. The respiratory chain contains 3 multisubunit complexes succinate dehydrogenase (complex II, CII), ubiquinol-cytochrome c oxidoreductase (cytochrome b-c1 complex, complex III, CIII) and cytochrome c oxidase (complex IV, CIV), that cooperate to transfer electrons derived from NADH and succinate to molecular oxygen, creating an electrochemical gradient over the inner membrane that drives transmembrane transport and the ATP synthase. Cytochrome c oxidase is the component of the respiratory chain that catalyzes the reduction of oxygen to water. Electrons originating from reduced cytochrome c in the intermembrane space (IMS) are transferred via the dinuclear copper A center (CU(A)) of subunit 2 and heme A of subunit 1 to the active site in subunit 1, a binuclear center (BNC) formed by heme A3 and copper B (CU(B)). The BNC reduces molecular oxygen to 2 water molecules using 4 electrons from cytochrome c in the IMS and 4 protons from the mitochondrial matrix.
  Evidence for the pathway: experimental (PMID:34616041, PMID:38575788)
Member: Cytochrome c oxidase subunit 7A1, mitochondrial, gene Cox7a1, UniProt P56392
  Location: Mitochondrion inner membrane; Single-pass membrane protein
  Function: Component of the mitochondrial respiratory complex IV (CIV, also named cytochrome c oxidase complex), the last enzyme in the mitochondrial electron transport chain which drives oxidative phosphorylation (PubMed:22119795, PubMed:22869013). The CIV complex is the component of the respiratory chain that catalyzes the reduction of oxygen to water (By similarity). Acts as an assembly factor that specifically drives the homodimerization of CIV complexes, mediating the formation of mitochondrial respiratory supercomplexes (respirasomes) containing two CIV: supercomplxes with two molecules of CIV show improved activity (By similarity). Despite being highly expressed in brown adipose tissue, not required for thermogenesis (PubMed:26635001).
  Evidence for the pathway: experimental (PMID:22119795, PMID:22869013)
Member: Cytochrome c oxidase subunit 7A2, mitochondrial, gene Cox7a2, UniProt P48771
  Location: Mitochondrion inner membrane; Single-pass membrane protein
  Function: Component of the cytochrome c oxidase, the last enzyme in the mitochondrial electron transport chain which drives oxidative phosphorylation (PubMed:38575788). The respiratory chain contains 3 multisubunit complexes succinate dehydrogenase (complex II, CII), ubiquinol-cytochrome c oxidoreductase (cytochrome b-c1 complex, complex III, CIII) and cytochrome c oxidase (complex IV, CIV), that cooperate to transfer electrons derived from NADH and succinate to molecular oxygen, creating an electrochemical gradient over the inner membrane that drives transmembrane transport and the ATP synthase (PubMed:38575788). Cytochrome c oxidase is the component of the respiratory chain that catalyzes the reduction of oxygen to water (By similarity). Electrons originating from reduced cytochrome c in the intermembrane space (IMS) are transferred via the dinuclear copper A center (CU(A)) of subunit 2 and heme A of subunit 1 to the active site in subunit 1, a binuclear center (BNC) formed by heme A3 and copper B (CU(B)) (By similarity). The BNC reduces molecular oxygen to 2 water molecules using 4 electrons from cytochrome c in the IMS and 4 protons from the mitochondrial matrix (By similarity).
  Evidence for the pathway: experimental (PMID:38575788)
Member: Cytochrome c oxidase subunit 7A2-like, mitochondrial, gene Cox7a2l, UniProt Q99KD6
  Location: Mitochondrion inner membrane; Single-pass membrane protein
  Function: Assembly factor that mediates the formation of some mitochondrial respiratory supercomplexes (respirasomes), thereby promoting oxidative phosphorylation and energy metabolism (PubMed:23812712, PubMed:23857330, PubMed:25470551, PubMed:27545886, PubMed:27775717, PubMed:27997587, PubMed:32637615, PubMed:34616041, PubMed:38575788). Acts as a molecular adapter that associates with both mitochondrial respiratory complexes III (CIII) and IV (CIV), promoting their association (PubMed:27545886, PubMed:27775717, PubMed:32637615, PubMed:34616041, PubMed:38575788). Mediates the formation of various mitochondrial respiratory supercomplexes, such as MCIII(2)IV(2), composed of two CIII and two CIV, and the CS-respirasome (MCI(1)III(2)IV(2)), composed of one CI, two CIII and two CIV (PubMed:27775717, PubMed:32637615, PubMed:34616041, PubMed:38575788). Not involved in the formation of the canonical respirasome (MCI(1)III(2)IV(1)), composed of one CI, two CIII and one CIV (PubMed:38575788). The formation of different respirasomes is important for cell adaptation to oxygen conditions and prevent metabolic exhaustion: supercomplexes mediated by COX7A2L/SCAF1 are required to maintain oxidative phosphorylation upon low oxygen conditions and promote metabolic rewiring toward glycolysis (PubMed:38575788).
  Evidence for the pathway: by similarity
Member: Cytochrome c oxidase subunit 7B, mitochondrial, gene Cox7b, UniProt P56393
  Location: Mitochondrion inner membrane; Single-pass membrane protein
  Function: Component of the cytochrome c oxidase, the last enzyme in the mitochondrial electron transport chain which drives oxidative phosphorylation (PubMed:34616041, PubMed:38575788). The respiratory chain contains 3 multisubunit complexes succinate dehydrogenase (complex II, CII), ubiquinol-cytochrome c oxidoreductase (cytochrome b-c1 complex, complex III, CIII) and cytochrome c oxidase (complex IV, CIV), that cooperate to transfer electrons derived from NADH and succinate to molecular oxygen, creating an electrochemical gradient over the inner membrane that drives transmembrane transport and the ATP synthase (PubMed:34616041, PubMed:38575788). Cytochrome c oxidase is the component of the respiratory chain that catalyzes the reduction of oxygen to water. Electrons originating from reduced cytochrome c in the intermembrane space (IMS) are transferred via the dinuclear copper A center (CU(A)) of subunit 2 and heme A of subunit 1 to the active site in subunit 1, a binuclear center (BNC) formed by heme A3 and copper B (CU(B)). The BNC reduces molecular oxygen to 2 water molecules using 4 electrons from cytochrome c in the IMS and 4 protons from the mitochondrial matrix (By similarity). Plays a role in proper central nervous system (CNS) development in vertebrates (By similarity).
  Evidence for the pathway: experimental (PMID:34616041, PMID:38575788)
Member: Cytochrome c oxidase subunit 7C, mitochondrial, gene Cox7c, UniProt P17665
  Location: Mitochondrion inner membrane; Single-pass membrane protein
  Function: Component of the cytochrome c oxidase, the last enzyme in the mitochondrial electron transport chain which drives oxidative phosphorylation. The respiratory chain contains 3 multisubunit complexes succinate dehydrogenase (complex II, CII), ubiquinol-cytochrome c oxidoreductase (cytochrome b-c1 complex, complex III, CIII) and cytochrome c oxidase (complex IV, CIV), that cooperate to transfer electrons derived from NADH and succinate to molecular oxygen, creating an electrochemical gradient over the inner membrane that drives transmembrane transport and the ATP synthase. Cytochrome c oxidase is the component of the respiratory chain that catalyzes the reduction of oxygen to water. Electrons originating from reduced cytochrome c in the intermembrane space (IMS) are transferred via the dinuclear copper A center (CU(A)) of subunit 2 and heme A of subunit 1 to the active site in subunit 1, a binuclear center (BNC) formed by heme A3 and copper B (CU(B)). The BNC reduces molecular oxygen to 2 water molecules using 4 electrons from cytochrome c in the IMS and 4 protons from the mitochondrial matrix.
  Evidence for the pathway: experimental (PMID:34616041, PMID:38575788)
Member: Cytochrome c oxidase subunit 8A, mitochondrial, gene Cox8a, UniProt Q64445
  Location: Mitochondrion inner membrane; Single-pass membrane protein
  Function: Component of the cytochrome c oxidase, the last enzyme in the mitochondrial electron transport chain which drives oxidative phosphorylation. The respiratory chain contains 3 multisubunit complexes succinate dehydrogenase (complex II, CII), ubiquinol-cytochrome c oxidoreductase (cytochrome b-c1 complex, complex III, CIII) and cytochrome c oxidase (complex IV, CIV), that cooperate to transfer electrons derived from NADH and succinate to molecular oxygen, creating an electrochemical gradient over the inner membrane that drives transmembrane transport and the ATP synthase. Cytochrome c oxidase is the component of the respiratory chain that catalyzes the reduction of oxygen to water. Electrons originating from reduced cytochrome c in the intermembrane space (IMS) are transferred via the dinuclear copper A center (CU(A)) of subunit 2 and heme A of subunit 1 to the active site in subunit 1, a binuclear center (BNC) formed by heme A3 and copper B (CU(B)). The BNC reduces molecular oxygen to 2 water molecules using 4 electrons from cytochrome c in the IMS and 4 protons from the mitochondrial matrix.
  Evidence for the pathway: by similarity
Member: Cytochrome c oxidase subunit 8B, mitochondrial, gene Cox8b, UniProt P48772
  Location: Mitochondrion inner membrane; Single-pass membrane protein
  Function: Component of the cytochrome c oxidase, the last enzyme in the mitochondrial electron transport chain which drives oxidative phosphorylation. The respiratory chain contains 3 multisubunit complexes succinate dehydrogenase (complex II, CII), ubiquinol-cytochrome c oxidoreductase (cytochrome b-c1 complex, complex III, CIII) and cytochrome c oxidase (complex IV, CIV), that cooperate to transfer electrons derived from NADH and succinate to molecular oxygen, creating an electrochemical gradient over the inner membrane that drives transmembrane transport and the ATP synthase. Cytochrome c oxidase is the component of the respiratory chain that catalyzes the reduction of oxygen to water. Electrons originating from reduced cytochrome c in the intermembrane space (IMS) are transferred via the dinuclear copper A center (CU(A)) of subunit 2 and heme A of subunit 1 to the active site in subunit 1, a binuclear center (BNC) formed by heme A3 and copper B (CU(B)). The BNC reduces molecular oxygen to 2 water molecules using 4 electrons from cytochrome c in the IMS and 4 protons from the mitochondrial matrix.
  Evidence for the pathway: experimental (PMID:34616041, PMID:38575788)
Member: Cytochrome c oxidase subunit 8C, mitochondrial, gene Cox8c, UniProt A6H666
  Location: Mitochondrion inner membrane; Single-pass membrane protein
  Function: Component of the cytochrome c oxidase, the last enzyme in the mitochondrial electron transport chain which drives oxidative phosphorylation. The respiratory chain contains 3 multisubunit complexes succinate dehydrogenase (complex II, CII), ubiquinol-cytochrome c oxidoreductase (cytochrome b-c1 complex, complex III, CIII) and cytochrome c oxidase (complex IV, CIV), that cooperate to transfer electrons derived from NADH and succinate to molecular oxygen, creating an electrochemical gradient over the inner membrane that drives transmembrane transport and the ATP synthase. Cytochrome c oxidase is the component of the respiratory chain that catalyzes the reduction of oxygen to water. Electrons originating from reduced cytochrome c in the intermembrane space (IMS) are transferred via the dinuclear copper A center (CU(A)) of subunit 2 and heme A of subunit 1 to the active site in subunit 1, a binuclear center (BNC) formed by heme A3 and copper B (CU(B)). The BNC reduces molecular oxygen to 2 water molecules using 4 electrons from cytochrome c in the IMS and 4 protons from the mitochondrial matrix.
  Evidence for the pathway: by similarity
Member: Cytochrome c oxidase subunit 1, gene Mtco1, UniProt P00397, EC 7.1.1.9
  4 Fe(II)-[cytochrome c] + O2 + 8 H(+)(in) => 4 Fe(III)-[cytochrome c] + 2 H2O + 4 H(+)(out) [RHEA:11436]
  Cofactors: heme, Cu cation
  Location: Mitochondrion inner membrane; Multi-pass membrane protein
  Function: Component of the cytochrome c oxidase, the last enzyme in the mitochondrial electron transport chain which drives oxidative phosphorylation. The respiratory chain contains 3 multisubunit complexes succinate dehydrogenase (complex II, CII), ubiquinol-cytochrome c oxidoreductase (cytochrome b-c1 complex, complex III, CIII) and cytochrome c oxidase (complex IV, CIV), that cooperate to transfer electrons derived from NADH and succinate to molecular oxygen, creating an electrochemical gradient over the inner membrane that drives transmembrane transport and the ATP synthase. Cytochrome c oxidase is the component of the respiratory chain that catalyzes the reduction of oxygen to water. Electrons originating from reduced cytochrome c in the intermembrane space (IMS) are transferred via the dinuclear copper A center (CU(A)) of subunit 2 and heme A of subunit 1 to the active site in subunit 1, a binuclear center (BNC) formed by heme A3 and copper B (CU(B)). The BNC reduces molecular oxygen to 2 water molecules using 4 electrons from cytochrome c in the IMS and 4 protons from the mitochondrial matrix.
  Evidence for the pathway: experimental (PMID:34616041, PMID:38575788)
